Ortholog: DASH complex subunit HSK3
KEGG ortholog K11571
Symbol: HSK3

## Functional classification
- KEGG Orthology (KO) > Brite Hierarchies > Protein families: genetic information processing > Chromosome and associated proteins
- Chromosome and associated proteins > Eukaryotic type > Centromeric chromatin formation proteins > Kinetochore proteins > DASH complex

## Genes in model organisms
- Saccharomyces cerevisiae (budding yeast): HSK3

## References
- Westermann S et al. Formation of a dynamic kinetochore- microtubule interface through assembly of the Dam1 ring complex. Mol Cell 17:277-90 (2005) PMID:15664196
